RHEA:11960: succinyldiaminopimelate transaminase

Enzyme classification: EC 2.6.1.17, succinyldiaminopimelate transaminase
Equation: N-succinyl-(2S,6S)-2,6-diaminopimelate + 2-oxoglutarate = (S)-2-succinylamino-6-oxoheptanedioate + L-glutamate
Left side:
- N-succinyl-(2S,6S)-2,6-diaminopimelate [N-(3-carboxylatopropionyl)-LL-2,6-diaminopimelate(2−)]: CHEBI:58087; formula C11H16N2O7, charge -2; SMILES [NH3+][C@@H](CCC[C@H](NC(=O)CCC(=O)[O-])C(=O)[O-])C(=O)[O-]
- 2-oxoglutarate [2-oxoglutarate(2−)]: CHEBI:16810; formula C5H4O5, charge -2; SMILES O=C([O-])CCC(=O)C(=O)[O-]
Right side:
- (S)-2-succinylamino-6-oxoheptanedioate [L-2-succinylamino-6-oxoheptanedioate(3−)]: CHEBI:15685; formula C11H12NO8, charge -3; SMILES O=C([O-])CCC(=O)N[C@@H](CCCC(=O)C(=O)[O-])C(=O)[O-]
- L-glutamate [L-glutamate(1−)]: CHEBI:29985; formula C5H8NO4, charge -1; SMILES [NH3+][C@@H](CCC(=O)[O-])C(=O)[O-]
Reaction SMILES (left to right): [NH3+][C@@H](CCC[C@H](NC(=O)CCC(=O)[O-])C(=O)[O-])C(=O)[O-].O=C([O-])CCC(=O)C(=O)[O-]>>O=C([O-])CCC(=O)N[C@@H](CCCC(=O)C(=O)[O-])C(=O)[O-].[NH3+][C@@H](CCC(=O)[O-])C(=O)[O-]
Status: approved, chemically balanced.
Gene Ontology function: GO:0009016 succinyldiaminopimelate:2-oxoglutarate transaminase activity
Cross-references: EcoCyc SUCCINYLDIAMINOPIMTRANS-RXN; MetaCyc SUCCINYLDIAMINOPIMTRANS-RXN; KEGG R04475

Enzymes curated in Swiss-Prot (12 proteins, 12 organisms):
- Escherichia coli (strain K12): argD, Acetylornithine/succinyldiaminopimelate aminotransferase (P18335; experimental; PMID:10074354)
- Buchnera aphidicola subsp. Acyrthosiphon pisum (strain APS) (Acyrthosiphon pisum symbiotic bacterium): argD, Acetylornithine/succinyldiaminopimelate aminotransferase (P57600; by sequence model)
- Buchnera aphidicola subsp. Schizaphis graminum (strain Sg): argD, Acetylornithine/succinyldiaminopimelate aminotransferase (P59086; by sequence model)
- Escherichia coli O157:H7: argD, Acetylornithine/succinyldiaminopimelate aminotransferase (Q8X4S6; by sequence model)
- Escherichia coli O6:H1 (strain CFT073 / ATCC 700928 / UPEC): argD, Acetylornithine/succinyldiaminopimelate aminotransferase (P59317; by sequence model)
- Mycobacterium tuberculosis (strain ATCC 25618 / H37Rv): dapC, Probable N-succinyldiaminopimelate aminotransferase DapC (P9WPZ5)
- Mycobacterium tuberculosis (strain CDC 1551 / Oshkosh): dapC, Probable N-succinyldiaminopimelate aminotransferase DapC (P9WPZ4)
- Photorhabdus laumondii subsp. laumondii (strain DSM 15139 / CIP 105565 / TT01) (Photorhabdus luminescens subsp. laumondii): argD, Acetylornithine/succinyldiaminopimelate aminotransferase (Q7N9E5; by sequence model)
- Salmonella typhi: argD, Acetylornithine/succinyldiaminopimelate aminotransferase (Q8Z1Z3; by sequence model)
- Salmonella typhimurium (strain LT2 / SGSC1412 / ATCC 700720): argD, Acetylornithine/succinyldiaminopimelate aminotransferase (P40732; by sequence model)
- Shigella flexneri: argD, Acetylornithine/succinyldiaminopimelate aminotransferase (P59321; by sequence model)
- Yersinia pestis: argD, Acetylornithine/succinyldiaminopimelate aminotransferase (P59324; by sequence model)

Literature: PMID:13734750, PMID:10850974, PMID:10074354, PMID:17680699
